rosiglitazone-metformin combination
Homo sapiens, Comparative Toxicogenomics Database, MeSH C471074

Rosiglitazone-metformin combination results in decreased expression of protein:
- CRP, VWF (PMID 16957566)

Effects on cell and tissue processes:
- rosiglitazone-metformin combination results in decreased regulation of blood pressure, in Cardiovascular System (PMID 16957566)
